# autoinducer AI-1 biosynthesis (PWY-6157)

Organism: Pseudomonas aeruginosa PAO1
Source: PAMDB

## Proteins
autoinducer synthesis protein RhlI (rhlI, PA3476)

## Metabolites
S-adenosyl-L-methionine; S-methyl-5%27-thioadenosine; H+